Outer capsid protein VP4 (UniProt B3SRR9, HMDBP14222); also called Hemagglutinin

Organism: Rotavirus A human/USA/D/1974 G1P1A[8]
Specific function: Spike-forming protein that mediates virion attachment to the host epithelial cell receptors and plays a major role in cell penetration, determination of host range restriction and virulence. Rotavirus attachment and entry into the host cell probably involves multiple sequential contacts between the outer capsid proteins VP4 and VP7, and the cell receptors. It is subsequently lost, together with VP7, following virus entry into the host cell. Following entry into the host cell, low intracellular or intravesicular Ca(2+) concentration probably causes the calcium-stabilized VP7 trimers to dissociate from the virion. This step is probably necessary for the membrane-disrupting entry step and the release of VP4, which is locked onto the virion by VP7. During the virus exit from the host cell, VP4 seems to be required to target the newly formed virions to the host cell lipid rafts.Forms the spike 'foot' and 'body' and acts as a membrane permeabilization protein that mediates release of viral particles from endosomal compartments into the cytoplasm. During entry, the part of VP5* that protrudes from the virus folds back on itself and reorganizes from a local dimer to a trimer. This reorganization may be linked to membrane penetration by exposing VP5* hydrophobic region. In integrin-dependent strains, VP5* targets the integrin heterodimer ITGA2/ITGB1 for cell attachment.Forms the head of the spikes and mediates the recognition of specific host cell surface glycans. It is the viral hemagglutinin and an important target of neutralizing antibodies. In sialic acid-dependent strains, VP8* binds to host cell sialic acid, most probably a ganglioside, providing the initial contact. In some other strains, VP8* mediates the attachment to histo-blood group antigens (HBGAs) for viral entry.
Domains: Rota_VP4_MID (PF17477), VP4_helical (PF17478)

Gene Ontology
Biological process: viral entry via permeabilization of inner membrane; permeabilization of host organelle membrane involved in viral entry into host cell; virion attachment to host cell
Cellular component: host cell plasma membrane; host cytoskeleton; host cell rough endoplasmic reticulum; host cell endoplasmic reticulum-Golgi intermediate compartment; viral outer capsid; membrane

References
PMID 18786998, PMID 16575520